Organism: Homo sapiens
EC: 6.3.4.16

## Reactions catalysed
2 Adenosine triphosphate + Ammonia + Carbon dioxide + Water => 2 Adenosine diphosphate + Phosphoric acid + Carbamoyl phosphate

## Function
Involved in the urea cycle of ureotelic animals where the enzyme plays an important role in removing excess ammonia from the cell.

Enzyme or complex: Carbamoyl-phosphate synthase [ammonia], mitochondrial (CPS1, UniProt P31327)